benzil reductase [(R)-benzoin forming]
EC 1.1.1.321
Class: Oxidoreductases > Acting on the CH-OH group of donors > With NAD+ or NADP+ as acceptor
Systematic name: (R)-benzoin:NADP+ oxidoreductase

Reaction:
- (R)-benzoin + NADP+ = benzil + NADPH + H+

Reactions in KEGG:
- (R)-Benzoin + NADP+ <=> Benzil + NADPH + H+ (R09933)

Substrates:
- (R)-benzoin; NADP+

Products:
- benzil; NADPH; H+

Comment:
- The enzyme from the bacterium Xanthomonas oryzae is able to reduce enantioselectively only one of the two carbonyl groups of benzil to give optically active (R)-benzoin.

History:
- EC 1.1.1.321 created 2012

References:
- Konishi et al. Asymmetric reduction of benzil to benzoin catalyzed by the enzyme system of a microorganism. Chem Lett 14:1111-1112 (1985)
